Causal activity model. Organism: Homo sapiens.

1. ubiquitin protein ligase activity, enabled by MARCHF5 [direct assay: PMID 16936636]
   input: STING1 [PMID 37916870]
   occurs in: mitochondrial outer membrane [PMID 16874301]
   part of: protein K63-linked ubiquitination (part of positive regulation of cGAS/STING signaling pathway) [PMID 37916870]
   directly positively regulates (+) step 2 (STING1 signaling adaptor activity) [direct assay: PMID 16936636]

2. signaling adaptor activity, enabled by STING1 [direct assay: PMID 25636800]
   input: TBK1 [PMID 25636800]; IRF3 [25636800]
   occurs in: Golgi membrane [PMID 29973723]
   part of: cGAS/STING signaling pathway [PMID 25636800]
   provides input for step 3 (TBK1 protein serine/threonine kinase activity) [direct assay: PMID 25636800]

3. protein serine/threonine kinase activity, enabled by TBK1 [direct assay: PMID 14703513]
   input: IRF3 [PMID 25636800]
   occurs in: cytoplasm [PMID 14703513]
   part of: cGAS/STING signaling pathway [PMID 37403426]
   directly positively regulates (+) step 4 (IRF3 DNA-binding transcription factor activity) [direct assay: PMID 14703513]

4. DNA-binding transcription factor activity, enabled by IRF3 [direct assay: PMID 8524823]
   occurs in: nucleus [PMID 10805757]
   part of: cGAS/STING signaling pathway [PMID 37403426]

Gene products: IRF3, MARCHF5, STING1, TBK1

Model: MARCHF5-mediated activation of cGAS-STING via K63 ubiquitination of STING1 (Human)